A biochemical reaction

Equation
D-Iditol + NAD+ <=> D-Sorbose + NADH + H+

Compounds
* NAD+ (C00003, C21H28N7O14P2)
* NADH (C00004, C21H29N7O14P2)
* H+ (C00080, H)
* D-Sorbose (C00764, C6H12O6)
* D-Iditol (C01489, C6H14O6)

Substrate-product pairs
* NAD+ / NADH (RC00001)
* D-Sorbose / D-Iditol (RC00102)

The reaction described above: D-iditol:NAD+ 2-oxidoreductase
KEGG reaction R02896

Enzymes
* D-iditol 2-dehydrogenase (EC 1.1.1.15)

Cross-references
* RHEA: 12728
